Pathway figure: An intercellular switch that distinguishes R3 from R4
Paper: Modeling bistable cell-fate choices in the Drosophila eye: qualitative and quantitative perspectives. Thomas G. W. Graham, et al. Development. 2010 Jul 15;137(14):2265-2278. PMC2889600, F4
Possible Drosophila melanogaster genes, matched automatically to the figure's text: fz, dsh, pk, dgo

Caption: An intercellular switch that distinguishes R3 from R4. Delta/Notch signaling and possibly also planar cell polarity (PCP) signaling are involved in generating a bistable switch that distinguishes between photoreceptors R3 and R4 in the developing Drosophila eye imaginal disc. Notch signaling promotes bistability via intracellular cross-antagonism and intercellular cross-activation between Notch and its ligand Delta. Frizzled (Fz) signaling preferentially activates Delta in the cell nearer the equator, causing it to become R3 while inducing its neighbor to become R4. Heterotypic association of different PCP complexes across the interface between the two cells, together with putative intracellular cross-antagonism in the formation of the two complexes, may also generate bistability by exploiting the same basic principle used by the Delta/Notch switch. In addition to activating Delta expression, Fz serves as a core component of the PCP signaling pathway, although it remains unclear how these two functions of Fz are related. For key, see legend.
